Text mining of the figure suggests these Homo sapiens genes: LPA, C2, HMGB1

Caption: Receptor for AGE interacts not only with AGEs but also with other ligands like LPA, CD11, calgranulins, amyloid beta, HGMB1, and S100 protein. The interaction of AGEs with AGER initiates a downstream signalling cascade. The primary mediator for the inflammatory pathway is the ultimate induction of NFkB, which causes oxidative and inflammatory damage. Hyperglycemia associated oxidative ER stress and reactive oxygen species production induce NFkB. This inflammatory and oxidative damage thus caused creates a positive feedback loop causing further AGER activation
Paper: Single nucleotide variants of receptor for advanced glycation end-products (AGER) gene: is it a new opening in the risk assessment of diabetic retinopathy?—a review. Pragya Ahuja, et al. J Genet Eng Biotechnol. 2022 Dec;20:17. PMC8804138, F3
Pathway figure: Single nucleotide variants of receptor for advanced glycation end-products (AGER) gene: is it a new opening in the risk assessment of diabetic retinopathy?—a review
